Soft Tissue Sarcoma: An Insight on Biomarkers at Molecular, Metabolic and Cellular Level
Soft Tissue Sarcoma: An Insight on Biomarkers at Molecular, Metabolic and Cellular Level. Serena Pillozzi, et al. Cancers (Basel). 2021 Jun;13(12):3044. PMC8233868, F3

Decrease in citrulline level has been observed for many soft tissue sarcomas. Citrulline belongs to the arginine metabolic pathway: it is produced by enterocytes from glutamine and is released into the blood, where is taken up by the kidney for the synthesis of arginine or is transported to the liver where it participates in the transformation of ammonia to urea. Abbreviations: CPS, carbamoyl phosphate synthetase; ASS, argininosuccinate synthase; AL, argininosuccinate lyase; AR, arginase; OTC, ornithine transcarbamoylase.
